Tritolyl Phosphates
Xenopus tropicalis, Comparative Toxicogenomics Database, MeSH D014317

Effects on cell and tissue processes:
- Tritolyl Phosphates affects developmental process, in Embryo, Nonmammalian (PMID 26701863)
